Sorgomol
KEGG compound C23075
Also called: (+)-Sorgomol; 10-Hydroxy-5-deoxystrigol

Properties
Formula: C19H22O6
Exact mass: 346.1416
Mol weight: 346.37

Reactions
5-Deoxystrigol <=> Sorgomol (R13559)

Pathways
Carotenoid biosynthesis (map00906)

Cross-references
CAS: 1011730-11-2
PubChem: 518520868
